Ortholog: tricorn protease interacting factor F2/3
KEGG ortholog K13722
Symbol: trf2_3
EC: 3.4.11.-

Functional classification
* KEGG Orthology (KO) > Brite Hierarchies > Protein families: metabolism > Peptidases and inhibitors
* Peptidases and inhibitors > Metallo peptidases > Family M1

References
* Tamura N et al. The role of tricorn protease and its aminopeptidase-interacting factors in cellular protein degradation. Cell 95:637-48 (1998) PMID:9845366
